Regulon: IscR regulon
Species: Haemophilus influenzae Rd KW20
Database: RegPrecise 3
Biological process: Iron-sulfur cluster biogenesis
Effector: Iron-sulfur cluster redox state
Regulator family: Rrf2
Regulator locus tag: HI0379
Regulog: IscR - Pasteurellales
Regulator type: Transcription factor
Regulation mode: activator (repressor)
Size: 10 genes in 2 operons
Method: comparative genomics reconstruction; positions are relative to the first gene's start codon

Regulated operons:
Operon nfuA
  Site: ATTCCCGATACTTTCTCTCAAGTAT at -38 (score 4.8)
  nfuA (HI0433): NfuA Fe-S protein maturation
Operon iscR-iscS-iscU-iscA-hscB-DUF2625-hscA-fdx-yfhJ
  Site: ATAATTGACTAAATTAGTCAGATAT at -60 (score 6.3)
  iscR (HI0379): Iron-sulfur cluster regulator IscR
  iscS (HI0378): Cysteine desulfurase (EC 2.8.1.7), IscS subfamily
  iscU (HI0377): Iron-sulfur cluster assembly scaffold protein IscU
  iscA (HI0376): Iron binding protein IscA for iron-sulfur cluster assembly
  hscB (HI0375): Chaperone protein HscB
  DUF2625 (HI0374): conserved hypothetical protein, DUF2625
  hscA (HI0373): Chaperone protein HscA
  fdx (HI0372): ferredoxin, 2Fe-2S type, ISC system
  yfhJ (HI0371): putative Fe-S cluster assembly protein
